ATP6V1F (ATPase, H+ transporting, lysosomal 14kDa, V1 subunit F)
Signalling relations curated in SPIKE. Organism: Homo sapiens.

Interacts with: CEP126 (Y2H) [PMID 16169070, 17145710]; ACTN2 (IP) [PMID 16713569]